L-methionine biosynthesis via salvage pathway in Listeria innocua serovar 6a (strain ATCC BAA-680 / CLIP 11262)

Class: Amino-acid biosynthesis

Sub-pathway: S-methyl-5-thio-alpha-D-ribose 1-phosphate from S-methyl-5'-thioadenosine (hydrolase route)
Step 1 of 2: 5'-methylthioadenosine/S-adenosylhomocysteine nucleosidase, gene mtnN (lin1529), UniProt Q92BL9, EC 3.2.2.9
  S-adenosyl-L-homocysteine + H2O = S-(5-deoxy-D-ribos-5-yl)-L-homocysteine + adenine [RHEA:17805]
  S-methyl-5'-thioadenosine + H2O = 5-(methylsulfanyl)-D-ribose + adenine [RHEA:13617]
  5'-deoxyadenosine + H2O => 5-deoxy-D-ribose + adenine [RHEA:29859]
  Function: Catalyzes the irreversible cleavage of the glycosidic bond in both 5'-methylthioadenosine (MTA) and S-adenosylhomocysteine (SAH/AdoHcy) to adenine and the corresponding thioribose, 5'-methylthioribose and S-ribosylhomocysteine, respectively. Also cleaves 5'-deoxyadenosine, a toxic by-product of radical S-adenosylmethionine (SAM) enzymes, into 5-deoxyribose and adenine.
  Evidence for the pathway: by sequence model
